Prephenate biosynthesis in Schizosaccharomyces pombe (strain 972 / ATCC 24843) (Fission yeast)

Class: Metabolic intermediate biosynthesis

Sub-pathway: prephenate from chorismate
Step 1 of 1: Chorismate mutase, gene aro7, UniProt O13739, EC 5.4.99.5
  chorismate => prephenate [RHEA:13897]
  Regulation: Each dimer has two allosteric binding sites that can bind the regulatory effectors tryptophan or tyrosine (By similarity). Can bind either one tryptophan or one tyrosine, two tryptophan or two tyrosine or one tryptophan and one tyrosine, which differentially affect the catalytic activity (By similarity). Activated by tryptophan and subject to feedback inhibition by tyrosine (By similarity). In the presence of both tryptophan and tyrosine, the enzyme is in the activated state (By similarity).
  Location: Cytoplasm
  Evidence for the pathway: by similarity
